Transcription factor: ELF4 (E74 like ETS transcription factor 4)
Species: Homo sapiens
Database: OmniPath curated transcription factor targets

Targets, with the resources that list them (8):
- HBD (hemoglobin subunit delta): CollecTRI, DoRothEA, TRRUST; PMID 15286431
- MDM2 (MDM2 proto-oncogene): CollecTRI, ExTRI, GEREDB, SIGNOR, TRRUST; PMID 19380490, 23393136
- DES (desmin): ORegAnno; PMID 15933209
- MYOG (myogenin): CollecTRI, ExTRI, ORegAnno; PMID 12058061, 23079703, 15933209
- TNNI1 (troponin I1, slow skeletal type): ORegAnno; PMID 15933209
- TP53 (tumor protein p53): CollecTRI, DoRothEA, TRRUST; PMID 20805247
- MMP9 (matrix metallopeptidase 9): CollecTRI, DoRothEA, TRRUST; PMID 12438253
- CXCL8 (C-X-C motif chemokine ligand 8): CollecTRI, CytReg, DoRothEA, ExTRI, GOA, SIGNOR, TRRUST; PMID 12438253, 14625302
